HOCl signaling pathway A
Increasing the endogenous NO level causes catalase inactivation and reactivation of intercellular apoptosis signaling specifically in tumor cells. Georg Bauer. Redox Biol. 2015 Dec;6:353-371. PMC4564397, Fig. 1

The HOCl signaling pathway A. Transformed cells. The peroxidase domain (PODFeIII) (#1) is released from DUOX through the activity of matrix metalloproteases (#2). (DUOX is expressed on transformed, nontransformed and tumor cells). The membrane of malignant cells, but not that of nontransformed cells contains active NADPH oxidase1 (NOX1) that generates extracellular superoxide anions (#3). These form H2O2 after dismutation (#4) and are used as substrate by PODFeIII for the synthesis of HOCl in a two step reaction (#5 and #6) that involves compound I (PODFeIV=O·+) as intermediate. HOCl reacts with NOX1-derived superoxide anions (#7), resulting in the formation of hydroxyl radicals (#8) that cause lipid peroxidation and subsequent activation of the mitochondrial pathway of apoptosis (#9). Proton pumps in the cell membrane (#10) favour the generation of HOCl from OCl−. In the presence of excess H2O2 compared to peroxidase, HOCl signaling is impaired through a catalase-like activity of peroxidase (#11), the reaction between HOCl and H2O2 (#12) and the reaction between H2O2 and hydroxyl radicals (#13). B. Tumor cells. Tumor cells carry catalase (CAT) covalently attached to the outside of their membrane. Catalase decomposes H2O (#5) and thus inhibits HOCl synthesis (#6,#7). This prevents HOCl/superoxide anion interaction and formation of apoptosis-inducing hydroxyl radicals (#8).

Possible Homo sapiens genes, matched automatically to the figure's text: NOX1, LPO, CAT
